EC 2.4.1.272: soyasapogenol B glucuronide galactosyltransferase

Reaction catalysed:
- soyasapogenol B 3-O-beta-D-glucuronate + UDP-alpha-D-galactose = soyasaponin III + UDP + H(+)
Comments:
- Part of the biosynthetic pathway for soyasaponins.
Class: Transferases (EC 2.-.-.-) > Glycosyltransferases (EC 2.4.-.-) > Hexosyltransferases (EC 2.4.1.-)
Rhea reactions: soyasapogenol B 3-O-beta-D-glucuronate + UDP-alpha-D-galactose = soyasaponin III + UDP + H(+) (RHEA:31487)

Swiss-Prot proteins (1 in 1 organisms):
- Glycine max (Soybean) (Glycine hispida): GmSGT2 (D4Q9Z4)
